MNXR193367: diphosphate--fructose-6-phosphate 1-phosphotransferase

Reaction: diphosphate + D-sedoheptulose 7-phosphate = H(+) + D-sedoheptulose 1,7-bisphosphate + phosphate
Mass and charge balanced.
Compounds:
- diphosphate (MNXM11; chebi:33019), HO7P2, charge -3, SMILES [H]OP(=O)([O-])OP(=O)([O-])[O-]
- D-sedoheptulose 7-phosphate (MNXM733314; chebi:57483), C7H13O10P, charge -2, SMILES O=C(CO)[C@@H](O)[C@H](O)[C@H](O)[C@H](O)COP(=O)([O-])[O-]
- H(+) (MNXM1; mnx:PROTON), H, charge 1, SMILES [H+]
- D-sedoheptulose 1,7-bisphosphate (MNXM507505; chebi:58335), C7H12O13P2, charge -4, SMILES O=C(COP(=O)([O-])[O-])[C@@H](O)[C@H](O)[C@H](O)[C@H](O)COP(=O)([O-])[O-]
- phosphate (MNXM9; chebi:43474), HO4P, charge -2, SMILES [H]OP(=O)([O-])[O-]
EC numbers: 2.7.1.90 (diphosphate--fructose-6-phosphate 1-phosphotransferase)

The same reaction in each source database:
- MetaCyc RXN-21730: D-sedoheptulose 7-phosphate + diphosphate <=> D-sedoheptulose 1,7-bisphosphate + phosphate + H+
